One subsystem of OptFlux repository model iOD907, a genome-scale metabolic model of Kluyveromyces lactis NRRL Y-1140: 2 reactions and 2 genes.

- C00267 alpha-D-Glucose + C00002 ATP => C00668_alpha-D-Glucose 6-phosphate_C6H13O9P + C00008 ADP in the cytoplasmic. R01786 C3 (ATP+alpha-D-Glucose=>ADP+alpha-D-Glucose6-phosphate) (EC 2.7.1.2), encoded by RAG5_KLLA0D11352g.
- C00103_D-Glucose 1-phosphate_C6H13O9P => C00668_alpha-D-Glucose 6-phosphate_C6H13O9P in the cytoplasmic. R00959 C3 (D-Glucose1-phosphate=>alpha-D-Glucose6-phosphate) (EC 5.4.2.2, 5.4.2.5), encoded by PGM3_KLULA_KLLA0D01573g.

Genes: RAG5_KLLA0D11352g, PGM3_KLULA_KLLA0D01573g

Subsystem: Amino sugar and nucleotide sugar metabolism and Galactose metabolism and Glycolysis / Gluconeogenesis and Starch and sucrose metabolism